Compound: 1,2-Di-(9Z,12Z,15Z-octadecatrienoyl)-3-O-beta-D-galactosyl-sn-glycerol
KEGG compound C13871

Properties
* Formula: C45H74O10
* Exact mass: 774.5282
* Mol weight: 775.0631

Classification
* Lipids > GL  Glycerolipids > GL05 Glycosyldiradylglycerols > GL0501 Glycosyldiacylglycerols

Cross-references
* PubChem: 854116
* ChEBI: 34042
* 3DMET: B05659
* NIKKAJI: J362.286J
